Supt6 (MGI:MGI:107726)
Organism: Mus musculus
Type: Gene Ontology causal activity model

Annotated activities:
- Supt6 acts causally upstream of or within blastocyst formation [PMID 27869233]